alpha-D-Man-(1->3)-alpha-L-Fuc-(1->3)-alpha-D-GalNAc-PP-Und (cpd47268) in ModelSEED biochemistry

formula C75H123NO21P2, charge -2, mass 1436.738; SMILES CC(=O)N[C@H]1[C@@H](OP(=O)([O-])OP(=O)([O-])OC/C=C(/C)CC/C=C(/C)CC/C=C(/C)CC/C=C(/C)CC/C=C(/C)CC/C=C(/C)CC/C=C(/C)CC/C=C(/C)CC/C=C(\C)CC/C=C(\C)CCC=C(C)C)O[C@H](CO)[C@H](O)[C@@H]1O[C@@H]1O[C@@H](C)[C@@H](O)[C@@H](O[C@H]2O[C@H](CO)[C@@H](O)[C@H](O)[C@@H]2O)[C@@H]1O; InChIKey MPCWGQRXGLQCKZ-MAAHUYHZSA-L

Synonyms: alpha-D-mannpyranose-(1->3)-N-acetyl-alpha-D-galactosaminyl-diphospho-ditrans,octacis-undecaprenol

MetaCyc CPD-23881

Formed in:
- GDP-mannose + alpha-L-Fuc-(1->3)-alpha-D-GalNAc-PP-Und <=> GDP + H+ + alpha-D-Man-(1->3)-alpha-L-Fuc-(1->3)-alpha-D-GalNAc-PP-Und (rxn59021)
Consumed in:
- dTDP-3-acetamido-3,6-dideoxy-alpha-D-glucopyranose + alpha-D-Man-(1->3)-alpha-L-Fuc-(1->3)-alpha-D-GalNAc-PP-Und <=> H+ + dTDP + alpha-D-Qui3NAc-(1->3)-alpha-D-Man-(1->3)-alpha-L-Fuc-(1->3)-alpha-D-GalNAc-PP-Und (rxn59770)
- UDP-GalNAc + alpha-D-Man-(1->3)-alpha-L-Fuc-(1->3)-alpha-D-GalNAc-PP-Und <=> UDP + H+ + alpha-D-GalNAc-(1->6)-alpha-D-Man-(1->3)-alpha-L-Fuc-(1->3)-alpha-D-GalNAc-PP-Und (rxn60079)